(5Z,8Z,11Z,14Z)-eicosatetraenoate + reduced [NADPH--hemoprotein reductase] + O2 = 13(S)-hydroxy-(5Z,8Z,11Z,14Z)-eicosatetraenoate + oxidized [NADPH--hemoprotein reductase] + H2O + H(+)
Rhea reaction RHEA:52508

Participants:
- (5Z,8Z,11Z,14Z)-eicosatetraenoate [arachidonate]: CHEBI:32395; formula C20H31O2, charge -1; SMILES CCCCC/C=C\C/C=C\C/C=C\C/C=C\CCCC(=O)[O-]
- reduced [NADPH--hemoprotein reductase]: GENERIC:11964; reactive part FMNH2 (CHEBI:57618)
- O2 [dioxygen]: CHEBI:15379; formula O2, charge 0; SMILES O=O
- 13(S)-hydroxy-(5Z,8Z,11Z,14Z)-eicosatetraenoate [13(S)-HETE(1−)]: CHEBI:136654; formula C20H31O3, charge -1; SMILES CCCCC/C=C\[C@H](O)/C=C\C/C=C\C/C=C\CCCC(=O)[O-]
- oxidized [NADPH--hemoprotein reductase]: GENERIC:11965; reactive part FMN (CHEBI:58210)
- H2O [water]: CHEBI:15377; formula H2O, charge 0; SMILES O
- H(+) [hydron]: CHEBI:15378; formula H, charge 1; SMILES [H+]
Reaction SMILES (left to right): CCCCC/C=C\C/C=C\C/C=C\C/C=C\CCCC(=O)[O-].CC1=C(C)C=C2C(=C1)NC1=C(NC(=O)NC1=O)N2C[C@H](O)[C@H](O)[C@H](O)COP(=O)([O-])[O-].O=O>>CCCCC/C=C\[C@H](O)/C=C\C/C=C\C/C=C\CCCC(=O)[O-].CC1=C(C)C=C2C(=C1)/N=C1/C(=O)[N-]C(=O)N=C1N2C[C@H](O)[C@H](O)[C@H](O)COP(=O)([O-])[O-].[H]O[H].[H+]
Status: approved, chemically balanced.
Specific form of: (5Z,8Z,11Z,14Z)-eicosatetraenoate + reduced [NADPH--hemoprotein reductase] + O2 = 13-hydroxy-(5Z,8Z,11Z,14Z)-eicosatetraenoate + oxidized [NADPH--hemoprotein reductase] + H2O + H(+) (RHEA:52292)

Enzymes curated in Swiss-Prot (1 proteins, 1 organisms):
- Homo sapiens (Human): CYP2C9, Cytochrome P450 2C9 (P11712; physiological direction left-to-right; experimental; PMID:9866708)

Literature: PMID:9866708
